# Transient receptor potential cation channel subfamily M member 3 (gene TRPM3, UniProt Q9HCF6, HMDBP08081, locus 9q21.12); also called LTrpC-3, LTrpC3, Long transient receptor potential channel 3, MLSN2, Melastatin-2

Organism: Homo sapiens
Location: Membrane; Multi-pass membrane protein
General function: Involved in ion channel activity
Specific function: Calcium channel mediating constitutive calcium ion entry. Its activity is increased by reduction in extracellular osmolarity, by store depletion and muscarinic receptor activation
Domains: Ion_trans (PF00520)

## Associated metabolites
Calcium

## Gene Ontology
Component: cell part; membrane
Function: transporter activity; transmembrane transporter activity; substrate-specific transmembrane transporter activity; ion transmembrane transporter activity; ion channel activity
Process: establishment of localization; transport; ion transport; transmembrane transport

## References
PMID 11230166, PMID 15164053, PMID 10997877, PMID 12672799, PMID 12672827